SLC22A4, solute carrier family 22 (organic cation/zwitterion transporter), member 4 (Homo sapiens)
============================================================

Lipid-related gene in the LIPID MAPS Proteome Database (LMP006010). Gene ID 6583. UniProt Q9H015.

Synonyms: OCTN1
Map Location: 5q31.1
Summary: Polyspecific organic cation transporters in the liver, kidney, intestine, and other organs are critical for elimination of many endogenous small organic cations as well as a wide array of drugs and environmental toxins. The encoded protein is an organic cation transporter and plasma integral membrane protein containing eleven putative transmembrane domains as well as a nucleotide-binding site motif. Transport by this protein is at least partially ATP-dependent. [provided by RefSeq, Jul 2008]
Biophysicochemical Properties: Kinetic parameters: KM=0.470 mM for TEA (at 37 degrees Celsius and pH 7.4) ; Vmax=0.974 nmol/min/mg enzyme toward TEA (at 37 degrees Celsius and pH 7.4) {ECO
Disease: Rheumatoid arthritis (RA) [MIM
Function: Sodium-ion dependent, low affinity carnitine transporter. Probably transports one sodium ion with one molecule of carnitine. Also transports organic cations such as tetraethylammonium (TEA) without the involvement of sodium. Relative uptake activity ratio of carnitine to TEA is 1.78. A key substrate of this transporter seems to be ergothioneine (ET).
Induction: Overexpressed upon TNF treatment.
Similarity: Belongs to the major facilitator (TC 2.A.1) superfamily. Organic cation transporter (TC 2.A.1.19) family.
Subcellular Location: Membrane; Multi-pass membrane protein.
Subunit: Interacts with PDZK1.
Tissue Specificity: Widely expressed. Highly expressed in whole blood, bone marrow, trachea and fetal liver. Weakly expressed in kidney, skeletal muscle, prostate, lung, pancreas, placenta, heart, uterus, spleen and spinal cord. Highly expressed in intestinal cell types affected by Crohn disease, including epithelial cells. Expressed in CD68 macrophage and CD43 T-cells but not in CD20 B-cells. Predominantly expressed in CD14 cells in peripheral blood mononuclear cells. {ECO
Reactome pathways: Organic cation/anion/zwitterion transport; Organic cation transport; SLC-mediated transmembrane transport; Transport of glucose and other sugars, bile salts and organic acids, metal ions and amine compounds
GO function: ATP binding (IEA); carnitine transmembrane transporter activity (IDA); cation:cation antiporter activity (IDA); nucleotide binding (TAS); PDZ domain binding (IPI); quaternary ammonium group transmembrane transporter activity (IDA); secondary active organic cation transmembrane transporter activity (TAS); symporter activity (IEA)
GO process: body fluid secretion (TAS); carnitine metabolic process (IEA); carnitine transmembrane transport (IDA); carnitine transport (IDA); cation transmembrane transport (IDA); organic cation transport (TAS); quaternary ammonium group transport (IDA); sodium ion transport (IEA); transmembrane transport (TAS); triglyceride metabolic process (IEA)
GO component: apical plasma membrane (IDA); integral component of plasma membrane (TAS); mitochondrion (IDA); plasma membrane (IC)
Domains: General substrate transporter; Major facilitator superfamily domain; Organic cation transport protein; Sugar transporter, conserved site